CSTF3 (cleavage stimulation factor, 3 pre-RNA, subunit 3, 77kDa)
Signalling relations curated in SPIKE. Organism: Homo sapiens.

- Member of: CstF (complex)
- Upstream: E2F4 activates (+) CSTF3 by transcription regulation. CDTYPE:UNKNOWN_TRANSITION
CELLDESIGNER_TYPE: TRANSCRIPTIONGenerated from Curie catalysis cre1110 and reaction (re1110) [Calzone 2008, PMID 18319725]
- Interacts with: VHL (Y2H) [PMID 17145710, 17353931]; CDK4 (Y2H) [PMID 17145710]; CSTF2 (IP) [PMID 16713569]; IKBKE (Y2H) [PMID 17145710]